Ligand: WM382
Type: synthetic organic

Targets:
Plasmodium falciparum plasmepsin X (inhibition; pKi 10.5; plasmodium falciparum; PMID 32109369)
Plasmodium falciparum plasmepsin X (pEC50 9.2; plasmodium falciparum k1; PMID 32109369)
Plasmodium falciparum plasmepsin X (pEC50 9.6; plasmodium falciparum dd2; PMID 32109369)
Plasmodium falciparum plasmepsin X (plasmodium falciparum; Oocyst count: potent inhibition of oocyst development; PMID 32109369)
Plasmodium falciparum plasmepsin X (pEC50 9.7; plasmodium knowlesi; SYBR Green assay; PMID 32109369)
Plasmodium falciparum plasmepsin X [PMX] (pEC50 9.2; plasmodium falciparum 3d7; Results are for R-WM382; PMID 32109369)